Reaction: H2O + Irinotecan <-> SN-38 + 1,4'-Bipiperidine-1'-carboxylic acid (SABIO-RK)

Homo sapiens: carboxylesterase (EC 3.1.1.1), CES2 (O00748). Source: Characterization of CPT-11 hydrolysis by human liver carboxylesterase isoforms hCE-1 and hCE-2 (PMID 10728672).
  Irinotecan + H2O => SN-38 + 1,4'-Bipiperidine-1'-carboxylic acid; tissue liver; rate law Michaelis-Menten; pH 7.4, 37 °C; Vmax 4.167e-08 ± 6.667e-09 mol s^-1 g^-1, kcat 0.002667 ± 0.0004 s^-1, kcat/Km(Irinotecan) 783.3 M^-1 s^-1, concentration(Irinotecan) 1e-07 to 5e-05 M, Km(Irinotecan) 3.4e-06 ± 1.4e-06 M
Homo sapiens: carboxylesterase (EC 3.1.1.1), CES1 (P23141). Source: Characterization of CPT-11 hydrolysis by human liver carboxylesterase isoforms hCE-1 and hCE-2 (PMID 10728672).
  H2O + Irinotecan => 1,4'-Bipiperidine-1'-carboxylic acid + SN-38; tissue liver; rate law Michaelis-Menten; pH 7.4, 37 °C; Km(Irinotecan) 4.27e-05 ± 6.8e-06 M, kcat 0.0005167 ± 4e-05 s^-1, Vmax 8.833e-09 ± 6.667e-10 mol s^-1 g^-1, kcat/Km(Irinotecan) 12.17 M^-1 s^-1, concentration(Irinotecan) 1e-07 to 5e-05 M
Homo sapiens: carboxylesterase (EC 3.1.1.1), CES2 (Q4G0E9). Source: Hydrolysis of irinotecan and its oxidative metabolites, 7-ethyl-10-[4-N-(5-aminopentanoic acid)-1-piperidino] carbonyloxycamptothecin and 7-ethyl-10-[4-(1-piperidino)-1-amino]-carbonyloxycamptothecin, by human carboxylesterases CES1A1, CES2, and a newly expressed carboxylesterase isoenzyme, CES3 (PMID 15100172).
  Irinotecan + H2O => 1,4'-Bipiperidine-1'-carboxylic acid + SN-38; tissue liver; rate law Michaelis-Menten; pH 7, 37 °C; kcat 0.0002167 ± 3.333e-06 s^-1, concentration(Irinotecan) 0 to 0.0002 M, Km(Irinotecan) 1.1e-06 ± 1e-07 M, kcat/Km(Irinotecan) 200 M^-1 s^-1
Homo sapiens: carboxylesterase (EC 3.1.1.1), CES1A1a (Q6LAP9). Source: Hydrolysis of irinotecan and its oxidative metabolites, 7-ethyl-10-[4-N-(5-aminopentanoic acid)-1-piperidino] carbonyloxycamptothecin and 7-ethyl-10-[4-(1-piperidino)-1-amino]-carbonyloxycamptothecin, by human carboxylesterases CES1A1, CES2, and a newly expressed carboxylesterase isoenzyme, CES3 (PMID 15100172).
  Irinotecan + H2O => SN-38 + 1,4'-Bipiperidine-1'-carboxylic acid; tissue liver; rate law Michaelis-Menten; pH 7, 37 °C; kcat 8.167e-05 ± 1.667e-06 s^-1, concentration(Irinotecan) 0 to 0.0002 M, Km(Irinotecan) 3.9e-05 ± 3e-06 M, kcat/Km(Irinotecan) 2.167 M^-1 s^-1
Homo sapiens: carboxylesterase (EC 3.1.1.1), CES3 (Q6UWW8). Source: Hydrolysis of irinotecan and its oxidative metabolites, 7-ethyl-10-[4-N-(5-aminopentanoic acid)-1-piperidino] carbonyloxycamptothecin and 7-ethyl-10-[4-(1-piperidino)-1-amino]-carbonyloxycamptothecin, by human carboxylesterases CES1A1, CES2, and a newly expressed carboxylesterase isoenzyme, CES3 (PMID 15100172).
  H2O + Irinotecan => SN-38 + 1,4'-Bipiperidine-1'-carboxylic acid; tissue liver; rate law Michaelis-Menten; recombinant; pH 7, 37 °C; kcat 1.5e-05 ± 6.667e-07 s^-1, concentration(Irinotecan) 0 to 0.0002 M, kcat/Km(Irinotecan) 0.105 M^-1 s^-1, Km(Irinotecan) 0.000137 ± 1.1e-05 M
Sus scrofa: carboxylesterase (EC 3.1.1.1), Q29550. Source: Nucleoside ester prodrug substrate specificity of liver carboxylesterase (PMID 16223870).
  Irinotecan + H2O => 1,4'-Bipiperidine-1'-carboxylic acid + SN-38; tissue liver; pH 7.4, 37 °C; Km(Irinotecan) 0.00421 ± 0.00037 M, concentration(Irinotecan) 7.8e-05 to 0.005 M, kcat 0.009167 ± 0.0003333 s^-1, Vmax 5e-07 ± 0 mol s^-1 g^-1, concentration(unknown compound) 0.044 mg/ml, kcat/Km(Irinotecan) 2.167 M^-1 s^-1